Pathway: CTP biosynthesis via de novo pathway
Organism: Shigella dysenteriae serotype 1 (strain Sd197)

Class: Pyrimidine metabolism

Sub-pathway: UDP from UMP (UMPK route)
Step 1 of 1: Uridylate kinase, gene pyrH (SDY_0187), UniProt Q32JT8, EC 2.7.4.22
  UMP + ATP = UDP + ADP [RHEA:24400]
  Regulation: Allosterically activated by GTP. Inhibited by UTP.
  Location: Cytoplasm
  Evidence for the pathway: by sequence model

Sub-pathway: CTP from UDP
Step 2 of 2: CTP synthase, gene pyrG (SDY_2997), UniProt Q32CD5, EC 6.3.4.2
  UTP + L-glutamine + ATP + H2O = CTP + L-glutamate + ADP + phosphate + 2 H(+) [RHEA:26426]
  L-glutamine + H2O = L-glutamate + NH4(+) [RHEA:15889]
  UTP + NH4(+) + ATP = CTP + ADP + phosphate + 2 H(+) [RHEA:16597]
  Regulation: Allosterically activated by GTP, when glutamine is the substrate; GTP has no effect on the reaction when ammonia is the substrate. The allosteric effector GTP functions by stabilizing the protein conformation that binds the tetrahedral intermediate(s) formed during glutamine hydrolysis. Inhibited by the product CTP, via allosteric rather than competitive inhibition.
  Function: Catalyzes the ATP-dependent amination of UTP to CTP with either L-glutamine or ammonia as the source of nitrogen. Regulates intracellular CTP levels through interactions with the four ribonucleotide triphosphates.
  Evidence for the pathway: by sequence model
